Reaction: 3alpha,7alpha,12alpha-Trihydroxy-5beta-cholanate <-> 3alpha,7alpha,12alpha-Trihydroxy-5beta-cholanate (SABIO-RK)

Rattus norvegicus: enzyme. Source: Alterations of bile acid and bumetanide uptake during culturing of rat hepatocytes (PMID 1692184).
  - 3alpha,7alpha,12alpha-Trihydroxy-5beta-cholanate => 3alpha,7alpha,12alpha-Trihydroxy-5beta-cholanate; tissue hepatocyte; rate law Michaelis-Menten; pH 7.4, 37 °C; concentration(3alpha,7alpha,12alpha-Trihydroxy-5beta-cholanate) 6.8e-06 M, Vmax 9.167e-09 mol s^-1 g^-1, Km(3alpha,7alpha,12alpha-Trihydroxy-5beta-cholanate) 5.3e-05 M